Organism: Buchnera aphidicola subsp. Acyrthosiphon pisum (strain 5A)

Sub-pathway: sulfite from sulfate
Step 1 of 3: Sulfate adenylyltransferase subunit 2, gene cysD (BUAP5A_417), UniProt B8D9K2, EC 2.7.7.4
  sulfate + ATP + H(+) = adenosine 5'-phosphosulfate + diphosphate [RHEA:18133]
  Function: With CysN forms the ATP sulfurylase (ATPS) that catalyzes the adenylation of sulfate producing adenosine 5'-phosphosulfate (APS) and diphosphate, the first enzymatic step in sulfur assimilation pathway. APS synthesis involves the formation of a high-energy phosphoric-sulfuric acid anhydride bond driven by GTP hydrolysis by CysN coupled to ATP hydrolysis by CysD.
  Evidence for the pathway: by sequence model
Step 1 of 3: Sulfate adenylyltransferase subunit 1, gene cysN (BUAP5A_416), UniProt B8D9K1, EC 2.7.7.4
  sulfate + ATP + H(+) = adenosine 5'-phosphosulfate + diphosphate [RHEA:18133]
  Function: With CysD forms the ATP sulfurylase (ATPS) that catalyzes the adenylation of sulfate producing adenosine 5'-phosphosulfate (APS) and diphosphate, the first enzymatic step in sulfur assimilation pathway. APS synthesis involves the formation of a high-energy phosphoric-sulfuric acid anhydride bond driven by GTP hydrolysis by CysN coupled to ATP hydrolysis by CysD.
  Evidence for the pathway: by sequence model
Step 3 of 3: Phosphoadenosine 5'-phosphosulfate reductase, gene cysH (BUAP5A_419), UniProt B8D9K4, EC 1.8.4.8
  [thioredoxin]-disulfide + sulfite + adenosine 3',5'-bisphosphate + 2 H(+) = [thioredoxin]-dithiol + 3'-phosphoadenylyl sulfate [RHEA:11724]
  Location: Cytoplasm
  Evidence for the pathway: by sequence model

Sub-pathway: hydrogen sulfide from sulfite (NADPH route)
Step 1 of 1: Sulfite reductase [NADPH] hemoprotein beta-component, gene cysI (BUAP5A_420), UniProt B8D9K5, EC 1.8.1.2
  hydrogen sulfide + 3 NADP(+) + 3 H2O = sulfite + 3 NADPH + 4 H(+) [RHEA:13801]
  Cofactors: siroheme, [4Fe-4S] cluster
  Function: Component of the sulfite reductase complex that catalyzes the 6-electron reduction of sulfite to sulfide. This is one of several activities required for the biosynthesis of L-cysteine from sulfate.
  Evidence for the pathway: by sequence model

Pathway: hydrogen sulfide biosynthesis (sulfur metabolism) in Buchnera aphidicola subsp. Acyrthosiphon pisum (strain 5A).
